A drug group

This drug group is Rutoside.
KEGG drug group DG00302

[Members]
* D08499  Rutoside (INN)
* D00190  Rutin hydrate (JAN)

[Comment]
* ATC code: C05CA01
